Possible Homo sapiens genes, matched automatically to the figure's text: FAS, MAX, CS, RHOA, FH, MAPKAPK2

Caption: (A) Non-linear relationship between total paxillin and cell tension, summarizing the various findings.(B) The underlying Signaling circuit for anchorage dependent contractility and viability. Dystroglycan-related defects in the muscular dystrophies leads to upregulation of integrins and associated proteins. Upregulation of FA proteins such as paxillin, vinculin and FAK helps to preserve muscle integrity by maintaining a balance between adhesion and contractility. A role for MAPK proteins in sustained stretch-mediated mechanosignaling emerges as a common pathway in both dystrophies studied.
Paper: Up-regulation of Paxillin and Focal Adhesion Signaling follows Dystroglycan Complex deletions and promotes a Hypertensive State of Differentiation. Shamik Sen, et al. Eur J Cell Biol. ;90(2-3):249-260. PMC2970638, F8
Pathway figure: Up-regulation of Paxillin and Focal Adhesion Signaling follows Dystroglycan Complex deletions and promotes a Hypertensive State of Differentiation
